Pathway: 1-deoxy-D-xylulose 5-phosphate biosynthesis
Organism: Escherichia coli (strain SMS-3-5 / SECEC)

Class: Metabolic intermediate biosynthesis

Sub-pathway: 1-deoxy-D-xylulose 5-phosphate from D-glyceraldehyde 3-phosphate and pyruvate
Step 1 of 1: 1-deoxy-D-xylulose-5-phosphate synthase, gene dxs (EcSMS35_0456), UniProt B1LJH0, EC 2.2.1.7
  D-glyceraldehyde 3-phosphate + pyruvate + H(+) = 1-deoxy-D-xylulose 5-phosphate + CO2 [RHEA:12605]
  Cofactors: Mg(2+), thiamine diphosphate
  Function: Catalyzes the acyloin condensation reaction between C atoms 2 and 3 of pyruvate and glyceraldehyde 3-phosphate to yield 1-deoxy-D-xylulose-5-phosphate (DXP).
  Evidence for the pathway: by sequence model
